Xbp1 (MGI:MGI:98970)
Organism: Mus musculus
Type: Gene Ontology causal activity model

Annotated activities:
- Xbp1 has DNA-binding transcription factor activity, RNA polymerase II-specific; input Ufm1 [PMID 23152784]
- Xbp1 has RNA polymerase II-specific DNA-binding transcription factor binding; input Foxo1 [PMID 21317886]
- Xbp1 acts causally upstream of or within positive regulation of proteasomal protein catabolic process [PMID 21317886]
- Xbp1 acts causally upstream of or within positive regulation of transcription by RNA polymerase II [PMID 23152784]
- Xbp1 acts causally upstream of or within exocrine pancreas development (results in development of exocrine pancreas) [PMID 16362047]
- Xbp1 acts causally upstream of or within epithelial cell maturation (occurs in exocrine pancreas; results in maturation of acinar cell) [PMID 16362047]
- Xbp1 acts causally upstream of or within epithelial cell maturation (occurs in salivary gland epithelium; results in maturation of acinar cell) [PMID 16362047]
- Xbp1 acts causally upstream of or within epithelial cell maturation involved in salivary gland development (occurs in salivary gland epithelium; results in maturation of acinar cell) [PMID 16362047]
- Xbp1 acts causally upstream of or within epithelial cell maturation (occurs in submandibular gland; results in maturation of acinar cell) [PMID 16362047]
- Xbp1 acts causally upstream of or within glucose homeostasis [PMID 21317886]
- Xbp1 acts causally upstream of or within epithelial cell maturation involved in salivary gland development (occurs in submandibular gland; results in maturation of acinar cell) [PMID 16362047]
- Xbp1 acts causally upstream of or within cellular response to leukemia inhibitory factor [PMID 20439489]